Traf3ip2: innate immunity interactions
Curated in InnateDB. Organism: Mus musculus.

Complex of 5 interactors (physical association). anti tag coimmunoprecipitation, epithelial cell, embryonic kidney cell line, PMID 17277779
IL17RA interacts with Traf3ip2 (physical association). anti tag coimmunoprecipitation, epithelial cell, embryonic kidney cell line, PMID 17277779
Traf3ip2 interacts with Il17ra (physical association). pull down, PMID 17035243; anti tag coimmunoprecipitation, epithelial cell, cervical cancer cell line, PMID 22045852; affinity chromatography technology, PMID 22045852
Traf3ip2 physically interacts with Il17ra (physical interaction). surface plasmon resonance, PMID 22045852; pull down, PMID 22045852